Possible Homo sapiens genes, matched automatically to the figure's text: BAX, GADD45A, BNIP3, NOD1, XIAP, CASP3, CASP4

Caption: Shigella exploits Ca2+signaling to delay cell death and to dampen inflammation. Shigella invasion into host cell is perceived as genotoxic stress and induces apoptotic signaling mediated in part by the pro-apoptotic factor p53. Shigella, however, delays apoptotic cell death by different means: (i) promoting p53 degradation through Ca2+ increase and VirA dependent activation of calpain and IpgD-dependent activation of the PI3K/Akt survival pathway, (ii) maintaining mitochondria integrity by inhibiting Bax through Akt phosphorylation and NF-κB-dependent transcription activation of Bcl-2, (iii) inhibiting caspases by type III effectors. Shigella also dampens inflammation through IpgD-mediated closure of connexin hemichannel (Cx, in light violet) and calpain-mediated cleavage of Bid, which releases mitochondrial SMAC/OMI and antagonizes the inflammatory action of XIAP. Sustained cytosolic Ca2+ increase leads to mitochondrial Ca2+ overload, which induces a prolonged opening of the mPTP and ultimately necrosis. Necrosis is also promoted by pathologic activation of calpain. Altogether, the epithelial cell dies from a slow necrotic death. Plasma membrane permeabilization observed at later stages of infection might induce cytosolic Ca2+ increase, favoring necrotic cell death through mitochondrial overload. Dashed arrows indicate activation by an unknown mechanism. S. flexneri is drawn in blue. Type III effectors are labeled in yellow. Pathways hampered by Shigella are indicated in light gray. Lightning bolt represents genotoxic stress.
Paper: How Shigella Utilizes Ca2+ Jagged Edge Signals during Invasion of Epithelial Cells. Mariette Bonnet, et al. Front Cell Infect Microbiol. 2016;6:16. PMC4748038, Figure 2
Pathway figure: Shigella exploits Ca2+signaling to delay cell death and to dampen inflammation
